Canonical pathway enrichment analysis involving ERA+ BC essential genes
Global View of Candidate Therapeutic Target Genes in Hormone-Responsive Breast Cancer. Annamaria Salvati, et al. Int J Mol Sci. 2020 Jun;21(11):4068. PMC7312026, F2

Canonical pathway enrichment analysis involving ERα+ BC essential genes. Network summarizing the canonical pathways involving key genes found essential in the genome-wide dropout screenings considered here. Edges between nodes (light blue lines) were generated using an overlap coefficient of 0.3 and their width is proportional to the number of shared genes.

Possible Homo sapiens genes, matched automatically to the figure's text: YWHAQ, MATK, BRCA1, TP53
